taxol biosynthesis (MetaCyc pathway; reactions matched in BKMS-react)

- 2alpha-hydroxytaxane 2-O-benzoyltransferase (EC 2.3.1.166): benzoyl-CoA + 10-deacetyl-2-debenzoylbaccatin III = CoA + 10-deacetylbaccatin III
   note: natural substrates
   ids: KEGG R06310; MetaCyc 2.3.1.166-RXN; BRENDA BR40586
-  (EC 2.3.1): 3'-N-Debenzoyltaxol + Benzoyl-CoA <=> Paclitaxel + CoA
   note: This reaction is the terminal step in the taxol biosynthetic pathway |CITS: [12089320]|; natural substrates
   ids: KEGG R08171; MetaCyc RXN-8859
- taxadien-5alpha-ol O-acetyltransferase (EC 2.3.1.162): acetyl-CoA + taxa-4(20),11-dien-5alpha-ol = CoA + taxa-4(20),11-dien-5alpha-yl acetate
   note: natural substrates
   ids: KEGG R06307; MetaCyc 2.3.1.162-RXN; BRENDA BR44011
- 10-deacetylbaccatin III 10-O-acetyltransferase (EC 2.3.1.167): acetyl-CoA + 10-deacetylbaccatin III = CoA + baccatin III
   note: natural substrates
   ids: KEGG R06311; MetaCyc 2.3.1.167-RXN; BRENDA BR44014
- taxadiene synthase (EC 4.2.3.17): geranylgeranyl diphosphate = taxa-4,11-diene + diphosphate
   note: natural substrates
   ids: KEGG R06305; MetaCyc 4.2.3.17-RXN; BRENDA BR44341
- phenylalanine aminomutase (L-beta-phenylalanine forming) (EC 5.4.3.10); phenylalanine aminomutase (D-beta-phenylalanine forming) (EC 5.4.3.11): L-phenylalanine = L-beta-phenylalanine
   note: natural substrates
   ids: MetaCyc RXN-13484,RXN-13649; BRENDA BR50482,BR52647
- taxane 10beta-hydroxylase (EC 1.14.14.105): taxa-4(20),11-dien-5-alpha-yl acetate + dioxygen + reduced [NADPH-hemoprotein reductase] = 10beta-hydroxytaxa-4(20),11-dien-5alpha-yl acetate + H2O + oxidized [NADPH-hemoprotein reductase]
   note: natural substrates, generic, protein
   ids: MetaCyc 1.14.13.76-RXN
- taxane 13alpha-hydroxylase (EC 1.14.14.106): taxa-4(20),11-dien-5alpha-ol + dioxygen + reduced [NADPH-hemoprotein reductase] = taxa-4(20),11-dien-5alpha,13alpha-diol + H2O + oxidized [NADPH-hemoprotein reductase]
   note: natural substrates, generic, protein
   ids: MetaCyc 1.14.13.77-RXN
- taxadiene 5alpha-hydroxylase (EC 1.14.14.176): taxa-4,11-diene + dioxygen + reduced [NADPH-hemoprotein reductase] = taxa-4(20),11-dien-5alpha-ol + H2O + oxidized [NADPH-hemoprotein reductase]
   note: natural substrates, generic, protein
   ids: MetaCyc 1.14.99.37-RXN
-  (EC 1.14.14): N-debenzoyl-(3'-RS)-2'-deoxytaxol + reduced [NADPH-hemoprotein reductase] + dioxygen = N-debenzoyl-(3'-RS)-taxol + oxidized [NADPH-hemoprotein reductase] + H2O
   note: natural substrates, generic, protein
   ids: MetaCyc RXN-11851
- taxoid 14beta-hydroxylase (EC 1.14.13.146): 10beta-hydroxytaxa-4(20),11-dien-5alpha-yl acetate + reduced [NADPH-hemoprotein reductase] + dioxygen = 10beta,14beta-dihydroxytaxa-4(20),11-dien-5alpha-yl acetate + oxidized [NADPH-hemoprotein reductase] + H2O
   note: natural substrates, generic, protein
   ids: MetaCyc RXN-8855
-  (EC 6.2.1): (3R)-beta-phenylalanine + ATP + coenzyme A = (3R)-3-amino-3-phenylpropanoyl-CoA + AMP + diphosphate
   note: natural substrates
   ids: MetaCyc RXN-13485
-  (EC 2.3.1): baccatin III + (3R)-3-amino-3-phenylpropanoyl-CoA = N-debenzoyl-(3'-RS)-2'-deoxytaxol + coenzyme A
   note: This reaction has been demonstrated in Taxus cuspidata cells as a step in the taxol biosynthetic pathway |CITS: [12232048]|.; natural substrates
   ids: MetaCyc RXN-8857
- no enzyme assigned: 10beta-hydroxytaxa-4(20),11-dien-5alpha-yl acetate = 10-deacetyl-2-debenzoylbaccatin III
   note: This reaction is hypothetical several intermediate steps are not completely characterized |CITS: [12089320]|; natural substrates
   ids: MetaCyc RXN-8865
- no enzyme assigned: taxa-4(20),11-dien-5alpha,13alpha-diol = taxol
   note: This reaction is hypotheical and several intermediate steps are unknown |CITS: [12089320]|; natural substrates
   ids: MetaCyc RXN-8861
Gene names in square brackets are Swiss-Prot proteins with that EC number.